Caption: Schematic presentation elucidating the ROS signaling mechanism during plant response to different osmotic stresses (drought and salt). Osmotic stress in plants leads to the accumulation of ROS triggering severe oxidative damage. Excessive ROS generation causes disintegration of plasma membrane and different cell organelles involved in vital metabolic processes of cell. ROS-mediated signaling pathway stimulates gene expression for antioxidant enzymes within the cell that provides osmotic stress tolerance in plants through detoxification of ROS
Paper: Comprehensive physiological analyses and reactive oxygen species profiling in drought tolerant rice genotypes under salinity stress. Sahana Basu, et al. Physiol Mol Biol Plants. 2017 Oct;23(4):837-850. PMC5671459, F6
Pathway figure: Schematic presentation elucidating the ROS signaling mechanism during plant response to different osmotic stresses (drought and salt)
